Reactions and enzymes of one metabolic pathway
1. L-Ribulose 5-phosphate = D-xylulose 5-phosphate
   enzyme: L-ribulose-5-phosphate 4-epimerase (EC 5.1.3.4) [Escherichia coli K-12 araD, sgbE, ulaF; Bacillus subtilis subsp. subtilis str. 168 araD]
   note: natural substrates
   ids: KEGG R05850; MetaCyc RIBULPEPIM-RXN; SABIO-RK 67; BRENDA BR198
2. L-ribulose 5-phosphate = L-xylulose 5-phosphate
   enzyme: L-ribulose-5-phosphate 3-epimerase (EC 5.1.3.22) [Escherichia coli K-12 sgbU, ulaE]
   note: natural substrates
   ids: KEGG R03244; MetaCyc LXULRU5P-RXN; BRENDA BR48549
3. 3-dehydro-L-gulonate + NAD+ = (4R,5S)-4,5,6-trihydroxy-2,3-dioxohexanoate + NADH + H+
   enzyme: 3-dehydro-L-gulonate 2-dehydrogenase (EC 1.1.1.130) [Escherichia coli K-12 dlgD]
   note: NADP+ (see R02639); natural substrates
   ids: KEGG R02637; MetaCyc 3-DEHYDRO-L-GULONATE-2-DEHYDROGENASE-RXN_WOP,RXN0-703; BRENDA BR29197_WOP
4. 3-Dehydro-L-gulonate + ATP <=> 3-Dehydro-L-gulonate 6-phosphate + ADP
   enzyme: L-xylulokinase (EC 2.7.1.53) [Escherichia coli K-12 lyx]; no enzyme assigned
   note: natural substrates
   ids: KEGG R07127; MetaCyc RXN0-704
5. 3-dehydro-L-gulonate 6-phosphate + H+ = L-xylulose 5-phosphate + CO2
   enzyme: 3-dehydro-L-gulonate-6-phosphate decarboxylase (EC 4.1.1.85) [Escherichia coli K-12 sgbH, ulaD]
   note: natural substrates
   ids: KEGG R07125; MetaCyc RXN0-705; SABIO-RK 7628; BRENDA BR48551
6. 2 L-ascorbate + H2O2 + 2 H+ = L-ascorbate + L-dehydroascorbate + 2 H2O
   enzyme: L-ascorbate peroxidase (EC 1.11.1.11) [Arabidopsis thaliana APX1, APX2, APX3, APX5, APX6, APXS, APXT]
   note: natural substrates
   ids: MetaCyc RXN-12440; BRENDA BR49641
7. H2O + L-dehydroascorbate = (4R,5S)-4,5,6-trihydroxy-2,3-dioxohexanoate
   enzyme: no enzyme assigned; spontaneous reaction (EC 0.0.0.0); gluconolactonase (EC 3.1.1.17) [Homo sapiens RGN; Mus musculus Rgn]
   note: natural substrates
   ids: KEGG R04785; MetaCyc RXN-21400; BRENDA BR52869
Gene names in square brackets are Swiss-Prot proteins with that EC number.

Pathway: L-ascorbate degradation II (bacterial, aerobic) (MetaCyc pathway; reactions matched in BKMS-react)